Protein: RBX1 (ring-box 1)
Species: Homo sapiens
Database: PhosphoSitePlus regulatory sites
Protein type: EC 6.3.2.-; Ligase; UBIQUITIN LIGASE; Ubiquitin conjugating system; Ubiquitin ligase
UniProt: P62877

Modified sites with a known effect (1):
- Y106 phosphorylation: REWEFQKyGH_____ | function: intracellular localization | PMID 22448038
